Reaction: arsenate + D-glyceraldehyde 3-phosphate + NADP(+) = 3-Phospho-D-glyceroyl arsenate + NADPH
Not balanced or not checked.
Compounds:
- arsenate (MNXM1137656; chebi:48597), HAsO4, charge -2, SMILES [H]O[As](=O)([O-])[O-]
- D-glyceraldehyde 3-phosphate (MNXM1372045; chebi:59776), C3H5O6P, charge -2, SMILES O=C[C@H](O)COP(=O)([O-])[O-]
- NADP(+) (MNXM5; chebi:58349), C21H25N7O17P3, charge -3, SMILES NC(=O)C1=CC=C[N+]([C@@H]2O[C@H](COP(=O)([O-])OP(=O)([O-])OC[C@H]3O[C@@H](N4C=NC5=C4N=CN=C5N)[C@H](OP(=O)([O-])[O-])[C@@H]3O)[C@@H](O)[C@H]2O)=C1
- 3-Phospho-D-glyceroyl arsenate (MNXM164271; sabiorkM:21035)
- NADPH (MNXM738702; chebi:57783), C21H26N7O17P3, charge -4, SMILES NC(=O)C1=CN([C@@H]2O[C@H](COP(=O)([O-])OP(=O)([O-])OC[C@H]3O[C@@H](N4C=NC5=C4N=CN=C5N)[C@H](OP(=O)([O-])[O-])[C@@H]3O)[C@@H](O)[C@H]2O)C=CC1

The same reaction in each source database:
- SABIO-RK: D-Glyceraldehyde 3-phosphate + NADP+ + Arsenate = H+ + NADPH + 3-Phospho-D-glyceroyl arsenate

Names: glyceraldehyde-3-phosphate dehydrogenase (NAD(P)(+)) (phosphorylating); glyceraldehyde-3-phosphate dehydrogenase (NADP(+))
EC numbers: 1.2.1.59 (glyceraldehyde-3-phosphate dehydrogenase (NAD(P)(+)) (phosphorylating)); 1.2.1.9 (glyceraldehyde-3-phosphate dehydrogenase (NADP(+)))
Source identifiers: SABIO-RK 9640
MetaNetX MNXR133868
